pyrazolanthrone (part 2 of 5)
Homo sapiens, Comparative Toxicogenomics Database, MeSH C432165

- pyrazolanthrone inhibits the reaction [doxifluridine results in increased expression of CXCL8 mRNA] (PMID 35147423)
- pyrazolanthrone inhibits the reaction [ERBB2 protein promotes the reaction [[sodium arsenite results in increased abundance of Arsenic] which results in increased expression of CXCL8 mRNA]] (PMID 33396024)
- pyrazolanthrone inhibits the reaction [ERBB2 protein promotes the reaction [[sodium arsenite results in increased abundance of Arsenic] which results in increased secretion of CXCL8 protein]] (PMID 33396024)
- pyrazolanthrone inhibits the reaction [IL1A protein results in increased expression of CXCL8 mRNA] (PMID 12832416)
- pyrazolanthrone inhibits the reaction [IL1A protein results in increased secretion of CXCL8 protein] (PMID 12832416)
- pyrazolanthrone inhibits the reaction [IL1B results in increased expression of CXCL8 protein] (PMID 19626664)
- pyrazolanthrone inhibits the reaction [lipopolysaccharide, E coli O55-B5 results in increased secretion of CXCL8 protein] (PMID 21777978)
- pyrazolanthrone inhibits the reaction [Lipopolysaccharides results in increased expression of CXCL8 mRNA] (PMID 26862037)
- pyrazolanthrone inhibits the reaction [Lipopolysaccharides results in increased expression of CXCL8 protein] (PMID 20307528, 21956143, 26862037)
- pyrazolanthrone inhibits the reaction [nickel chloride results in increased expression of CXCL8 protein] (PMID 38104653)
- pyrazolanthrone inhibits the reaction [Particulate Matter results in increased expression of CXCL8 protein] (PMID 16076765)
- pyrazolanthrone inhibits the reaction [Poly I-C results in increased secretion of CXCL8 protein] (PMID 20932985)
- pyrazolanthrone inhibits the reaction [Smoke results in increased expression of CXCL8 protein] (PMID 27836898)
- pyrazolanthrone inhibits the reaction [[sodium arsenite results in increased abundance of Arsenic] which results in increased expression of CXCL8 mRNA] (PMID 33396024)
- pyrazolanthrone inhibits the reaction [[sodium arsenite results in increased abundance of Arsenic] which results in increased secretion of CXCL8 protein] (PMID 33396024)
- pyrazolanthrone inhibits the reaction [sodium arsenite results in increased secretion of CXCL8 protein] (PMID 27427241)
- pyrazolanthrone inhibits the reaction [Sodium Fluoride results in increased secretion of CXCL8 protein] (PMID 25540590)
- pyrazolanthrone inhibits the reaction [[Tetradecanoylphorbol Acetate co-treated with Calcimycin] results in increased expression of CXCL8 mRNA] (PMID 23535185)
- pyrazolanthrone inhibits the reaction [Tetradecanoylphorbol Acetate results in increased expression of CXCL8 mRNA] (PMID 30133131)
- pyrazolanthrone inhibits the reaction [TNF protein results in increased expression of CXCL8 protein] (PMID 38104653)
- pyrazolanthrone inhibits the reaction [Vehicle Emissions results in increased expression of CXCL8 protein] (PMID 16076765)
- pyrazolanthrone inhibits the reaction [zinc chloride results in increased secretion of CXCL8 protein] (PMID 27427241)
- pyrazolanthrone inhibits the reaction [Zinc results in increased expression of CXCL8 mRNA] (PMID 16373669)
- pyrazolanthrone inhibits the reaction [Zinc results in increased expression of CXCL8 protein] (PMID 16373669)
- pyrazolanthrone results in decreased susceptibility to [Hydrogen Peroxide results in increased secretion of CXCL8 protein] (PMID 20302854)
- pyrazolanthrone inhibits the reaction [4-vinyl-2,6-dimethoxyphenol results in increased expression of CYCS protein] (PMID 30653946)
- pyrazolanthrone inhibits the reaction [surfactin peptide affects the localization of CYCS protein] (PMID 19954742)
- pyrazolanthrone promotes the reaction [Arsenic Trioxide affects the localization of CYCS protein] (PMID 16972261)
- pyrazolanthrone inhibits the reaction [2-(4-amino-3-methylphenyl)-5-fluorobenzothiazole results in increased expression of CYGB mRNA] (PMID 25781201)
- pyrazolanthrone inhibits the reaction [FGF19 protein results in decreased expression of CYP17A1 mRNA] (PMID 16269825)
- pyrazolanthrone inhibits the reaction [LEP protein results in increased expression of CYP19A1 mRNA] (PMID 28571770)
- pyrazolanthrone inhibits the reaction [LEP protein results in increased expression of CYP19A1 protein] (PMID 28571770)
- pyrazolanthrone inhibits the reaction [o,p'-DDT results in increased expression of CYP19A1 protein] (PMID 20678559)
- pyrazolanthrone inhibits the reaction [Tetrachlorodibenzodioxin results in increased expression of CYP1A1 mRNA] (PMID 17959153)
- Resveratrol inhibits the reaction [pyrazolanthrone results in increased expression of CYP1A1 mRNA] (PMID 17959153)
- pyrazolanthrone inhibits the reaction [Tetrachlorodibenzodioxin results in increased expression of CYP1A2 mRNA] (PMID 17959153)
- Resveratrol inhibits the reaction [pyrazolanthrone results in increased expression of CYP1A2 mRNA] (PMID 17959153)
- pyrazolanthrone inhibits the reaction [2-tert-butylhydroquinone results in increased expression of CYP2C9 mRNA] (PMID 24830941)
- pyrazolanthrone inhibits the reaction [Arachidonic Acid promotes the reaction [CYP2E1 protein results in increased expression of KLF6 mRNA]] (PMID 22486562)
- pyrazolanthrone inhibits the reaction [CYP2E1 protein results in increased expression of KLF6 mRNA] (PMID 22486562)
- pyrazolanthrone inhibits the reaction [Calcitriol results in increased expression of CYP3A4 mRNA] (PMID 17965521)
- pyrazolanthrone inhibits the reaction [IL1B protein results in increased expression of CYP4F11 mRNA] (PMID 19812349)
- pyrazolanthrone inhibits the reaction [TNF protein results in increased expression of CYP4F11 mRNA] (PMID 19812349)
- pyrazolanthrone inhibits the reaction [Tretinoin results in decreased expression of CYP7A1 mRNA] (PMID 30709899)
- pyrazolanthrone inhibits the reaction [Tretinoin results in decreased expression of CYP7A1 protein] (PMID 30709899)
- pyrazolanthrone inhibits the reaction [dihydrocapsaicin results in increased expression of DDIT3 protein] (PMID 19139269)
- pyrazolanthrone inhibits the reaction [honokiol results in increased expression of DDIT3 protein] (PMID 33550458)
- pyrazolanthrone inhibits the reaction [Indomethacin results in increased expression of DDIT3 protein] (PMID 17341418)
- pyrazolanthrone inhibits the reaction [Leflunomide results in increased expression of DDIT3 protein] (PMID 28988120)
- pyrazolanthrone inhibits the reaction [Quercetin results in increased expression of DDIT3 protein] (PMID 24612139)
- pyrazolanthrone inhibits the reaction [Resveratrol results in increased expression of DDIT3 mRNA] (PMID 17049495)
- pyrazolanthrone inhibits the reaction [Resveratrol results in increased expression of DDIT3 protein] (PMID 17049495)
- pyrazolanthrone inhibits the reaction [tanshinone results in increased expression of DDIT3 protein] (PMID 26203587)
- pyrazolanthrone inhibits the reaction [vernodalol results in increased expression of DDIT3 protein] (PMID 28467689)
- [Sulfasalazine co-treated with pyrazolanthrone] inhibits the reaction [IL1B protein results in decreased expression of DIO1 mRNA] (PMID 16614379)
- pyrazolanthrone inhibits the reaction [Glucose results in increased expression of EDN1 mRNA] (PMID 24376792)
- pyrazolanthrone inhibits the reaction [arsenite results in increased expression of and results in increased secretion of EGF protein] (PMID 36343453)
- pyrazolanthrone inhibits the reaction [EGF promotes the reaction [TGFB1 results in decreased susceptibility to Cisplatin]] (PMID 21613822)
- pyrazolanthrone inhibits the reaction [EGF promotes the reaction [TGFB1 results in decreased susceptibility to Gemcitabine]] (PMID 21613822)
- pyrazolanthrone inhibits the reaction [EGF protein results in increased secretion of MUC5AC protein] (PMID 22766066)
- pyrazolanthrone inhibits the reaction [Curcumin results in increased expression of EGR1 protein] (PMID 18316600)
- pyrazolanthrone inhibits the reaction [Anisomycin results in increased phosphorylation of ELK1 protein] (PMID 12660819)
- pyrazolanthrone inhibits the reaction [Curcumin results in increased phosphorylation of ELK1 protein] (PMID 18316600)
- pyrazolanthrone inhibits the reaction [sodium arsenite results in increased phosphorylation of ELK1 protein] (PMID 12660819, 21642427)
- pyrazolanthrone inhibits the reaction [testosterone-3-carboxymethyloxime-bovine serum albumin conjugate results in increased expression of EPOR mRNA] (PMID 20189893)
- pyrazolanthrone inhibits the reaction [dihydrocapsaicin results in increased expression of ERN1 protein] (PMID 19139269)
- pyrazolanthrone inhibits the reaction [bisphenol S results in increased phosphorylation of ESR2 protein] (PMID 38301581)
- pyrazolanthrone inhibits the reaction [tert-Butylhydroperoxide results in increased expression of ETFA protein] (PMID 24394546)
- pyrazolanthrone inhibits the reaction [Arsenicals results in increased phosphorylation of EZH2 protein] (PMID 23255093)
- pyrazolanthrone inhibits the reaction [[Paclitaxel co-treated with F2 protein] results in increased expression of F3 protein] (PMID 19944065)
- pyrazolanthrone inhibits the reaction [Histamine results in increased expression of F3] (PMID 16009787)
- pyrazolanthrone inhibits the reaction [IL1B protein results in increased expression of F3 protein] (PMID 27556861)
- pyrazolanthrone inhibits the reaction [TNF protein results in increased expression of F3 mRNA] (PMID 20118172)
- pyrazolanthrone inhibits the reaction [Aminolevulinic Acid analog results in increased phosphorylation of FADD protein] (PMID 21138480)
- pyrazolanthrone inhibits the reaction [Paclitaxel results in increased phosphorylation of FADD protein] (PMID 16450001)
- pyrazolanthrone inhibits the reaction [polyphenon E results in increased phosphorylation of FADD protein] (PMID 23285096)
- pyrazolanthrone inhibits the reaction [FGF7 protein results in increased expression of FAS protein] (PMID 16162944)
- pyrazolanthrone affects the reaction [Temozolomide results in increased expression of FASLG mRNA] (PMID 26418950)
- pyrazolanthrone inhibits the reaction [Nimustine results in increased expression of FASLG mRNA] (PMID 26418950)
- pyrazolanthrone inhibits the reaction [Quercetin results in increased expression of FASLG protein] (PMID 21165570)
- pyrazolanthrone inhibits the reaction [[Sorafenib co-treated with Vitamin K 1] results in increased expression of FASLG protein] (PMID 20301194)
- pyrazolanthrone inhibits the reaction [FGF19 protein results in decreased expression of PON1 mRNA] (PMID 16269825)
- pyrazolanthrone inhibits the reaction [hydroxyethyl methacrylate results in increased secretion of FGF2 protein] (PMID 19176594)
- pyrazolanthrone inhibits the reaction [IL1A protein results in increased expression of FGF2 mRNA] (PMID 12832416)
- pyrazolanthrone inhibits the reaction [Sodium Chloride results in increased expression of FGF2 mRNA] (PMID 26800359)
- pyrazolanthrone inhibits the reaction [FGF7 protein results in increased expression of SCD protein] (PMID 16162944)
- pyrazolanthrone inhibits the reaction [FGF7 protein results in increased expression of SREBF1 protein] (PMID 16162944)
- pyrazolanthrone inhibits the reaction [IL1B protein results in increased secretion of FGF7 protein] (PMID 15677771)
- [2-(2-amino-3-methoxyphenyl)-4H-1-benzopyran-4-one co-treated with 4-(4-fluorophenyl)-2-(4-hydroxyphenyl)-5-(4-pyridyl)imidazole co-treated with pyrazolanthrone] inhibits the reaction [lipopolysaccharide, Escherichia coli O111 B4 affects the localization of FOS protein] (PMID 22020770)
- pyrazolanthrone inhibits the reaction [2-(1'H-indole-3'-carbonyl)thiazole-4-carboxylic acid methyl ester results in increased phosphorylation of FOS protein] (PMID 24469321)
- pyrazolanthrone inhibits the reaction [Lipopolysaccharides results in increased phosphorylation of FOS protein] (PMID 24967690)
- pyrazolanthrone inhibits the reaction [Tetrachlorodibenzodioxin results in increased phosphorylation of FOS protein] (PMID 24469321)
- pyrazolanthrone inhibits the reaction [mevastatin results in increased phosphorylation of FOXO1 protein] (PMID 39431643)
- pyrazolanthrone inhibits the reaction [tricarbonyldichlororuthenium (II) dimer results in increased phosphorylation of FOXO1 protein] (PMID 26385185)
- pyrazolanthrone inhibits the reaction [cordycepin results in decreased phosphorylation of and affects the localization of FOXO3 protein] (PMID 28099944)
- pyrazolanthrone inhibits the reaction [Ethanol results in increased phosphorylation of FOXO3 protein] (PMID 26470730)
- pyrazolanthrone inhibits the reaction [lipopolysaccharide, E. coli O26-B6 results in increased phosphorylation of FOXO3 protein] (PMID 26470730)
- pyrazolanthrone inhibits the reaction [deoxynivalenol affects the localization of FOXO3A protein] (PMID 30169763)
- pyrazolanthrone inhibits the reaction [Gallic Acid results in increased expression of GABPA protein] (PMID 16308312)
- pyrazolanthrone inhibits the reaction [1-Methyl-4-phenylpyridinium results in increased expression of GADD45A protein] (PMID 25469469)
- Troglitazone inhibits the reaction [pyrazolanthrone results in increased expression of GADD45A mRNA] (PMID 15064713)
- Troglitazone inhibits the reaction [pyrazolanthrone results in increased expression of GADD45A protein] (PMID 15064713)
- pyrazolanthrone inhibits the reaction [Sorafenib results in increased expression of GADD45B mRNA] (PMID 21062976)
- pyrazolanthrone inhibits the reaction [Sorafenib results in increased expression of GADD45B protein] (PMID 21062976)
- pyrazolanthrone inhibits the reaction [IL1A protein results in increased expression of GCH1 mRNA] (PMID 12832416)
- pyrazolanthrone inhibits the reaction [cinnamaldehyde results in increased expression of GCLC protein] (PMID 21469739)
- pyrazolanthrone inhibits the reaction [[clivorine co-treated with Quercetin] results in increased expression of GCLC mRNA] (PMID 25881548)
- pyrazolanthrone inhibits the reaction [Quercetin promotes the reaction [Acetaminophen results in increased expression of GCLC mRNA]] (PMID 25881548)
- pyrazolanthrone inhibits the reaction [Quercetin results in increased expression of GCLC mRNA] (PMID 25881548)
- pyrazolanthrone inhibits the reaction [Quercetin results in increased expression of GCLC protein] (PMID 25881548)
- pyrazolanthrone inhibits the reaction [[Acetaminophen co-treated with Quercetin] results in increased expression of GCLM mRNA] (PMID 25881548)
- pyrazolanthrone inhibits the reaction [Quercetin inhibits the reaction [clivorine results in decreased expression of GCLM mRNA]] (PMID 25881548)
- pyrazolanthrone inhibits the reaction [Quercetin results in increased expression of GCLM mRNA] (PMID 25881548)
- pyrazolanthrone inhibits the reaction [Quercetin results in increased expression of GCLM protein] (PMID 25881548)
- pyrazolanthrone promotes the reaction [Silybin results in increased expression of GDF15 protein] (PMID 24440808)
- pyrazolanthrone inhibits the reaction [Arsenic Trioxide results in increased activity of GLB1 protein] (PMID 31734849)
- pyrazolanthrone promotes the reaction [SB 203580 inhibits the reaction [Arsenic Trioxide results in increased activity of GLB1 protein]] (PMID 31734849)
- SB 203580 promotes the reaction [pyrazolanthrone inhibits the reaction [Arsenic Trioxide results in increased activity of GLB1 protein]] (PMID 31734849)
- pyrazolanthrone inhibits the reaction [Acetaminophen results in increased activity of GOT1 protein] (PMID 33959992)
- pyrazolanthrone promotes the reaction [THPO protein results in increased expression of GP1BA protein] (PMID 20523355)
- pyrazolanthrone inhibits the reaction [Acetaminophen results in increased activity of GPT protein] (PMID 33959992)
- pyrazolanthrone inhibits the reaction [Acetaminophen results in decreased activity of GPX3 protein] (PMID 33959992)
- pyrazolanthrone inhibits the reaction [Acetaminophen results in decreased expression of GSTA1 mRNA] (PMID 33959992)
- pyrazolanthrone inhibits the reaction [Acetaminophen results in decreased expression of GSTA1 protein] (PMID 33959992)
- pyrazolanthrone inhibits the reaction [Tetradecanoylphorbol Acetate results in decreased expression of GYPA protein] (PMID 20523355)
- pyrazolanthrone inhibits the reaction [4-methoxy-2,2,6,6-tetramethylpiperidinyl-1-oxy results in increased phosphorylation of H2AX protein] (PMID 28993908)
- pyrazolanthrone inhibits the reaction [Resveratrol results in increased phosphorylation of H2AX protein] (PMID 25619392)
- pyrazolanthrone inhibits the reaction [5-(2,4-dihydroxybenzylidene)-2-(phenylimino)-1,3-thiazolidin results in increased phosphorylation of H3-4 protein] (PMID 16179969)
- pyrazolanthrone inhibits the reaction [Quercetin results in increased activity of HAT1 protein] (PMID 21165570)
- pyrazolanthrone inhibits the reaction [Sodium Chloride results in increased expression of HBEGF mRNA] (PMID 26800359)
- pyrazolanthrone inhibits the reaction [andrographolide results in decreased expression of HIF1A protein] (PMID 28651835)
- pyrazolanthrone inhibits the reaction [manganese chloride results in increased expression of and results in increased activity of and results in increased stability of HIF1A protein] (PMID 20152896)
- pyrazolanthrone inhibits the reaction [10-nitro-oleic acid results in increased expression of HMOX1 protein] (PMID 23845594)
- pyrazolanthrone inhibits the reaction [[3-hydroxy-4-prenyl-5-methoxystilbene-2-carboxylic acid results in increased activity of NFE2L2 protein] which results in increased expression of HMOX1 protein] (PMID 23535287)
- pyrazolanthrone inhibits the reaction [3-O-caffeoyl-1-methylquinic acid results in increased expression of HMOX1 protein] (PMID 16631525)
- pyrazolanthrone inhibits the reaction [4-hydroxy-2-nonenal results in increased expression of HMOX1 protein] (PMID 23845594)
- pyrazolanthrone inhibits the reaction [butein results in increased expression of HMOX1 protein] (PMID 23318726)
- pyrazolanthrone inhibits the reaction [cinnamaldehyde results in increased expression of HMOX1 protein] (PMID 21469739)
- pyrazolanthrone inhibits the reaction [iron protoporphyrin IX results in increased expression of HMOX1 protein] (PMID 18289802)
- pyrazolanthrone inhibits the reaction [lead acetate results in increased expression of HMOX1 protein] (PMID 26542248)
- pyrazolanthrone inhibits the reaction [mevastatin results in increased expression of HMOX1 mRNA] (PMID 39431643)
- pyrazolanthrone inhibits the reaction [mevastatin results in increased expression of HMOX1 protein] (PMID 39431643)
- pyrazolanthrone inhibits the reaction [pachastrissamine analog results in increased expression of HMOX1 protein] (PMID 35123989)
- pyrazolanthrone inhibits the reaction [Potassium Dichromate results in increased expression of HMOX1 mRNA] (PMID 18332044)
- pyrazolanthrone inhibits the reaction [Quercetin inhibits the reaction [Acetaminophen results in decreased expression of HMOX1 mRNA]] (PMID 25881548)
- pyrazolanthrone inhibits the reaction [Quercetin results in increased expression of HMOX1 mRNA] (PMID 25881548)
- pyrazolanthrone inhibits the reaction [Quercetin results in increased expression of HMOX1 protein] (PMID 25881548)
- pyrazolanthrone inhibits the reaction [sodium arsenite results in increased expression of HMOX1 mRNA] (PMID 26291278)
- pyrazolanthrone inhibits the reaction [sodium arsenite results in increased expression of HMOX1 protein] (PMID 26291278, 26404762)
- pyrazolanthrone inhibits the reaction [Sulindac promotes the reaction [Arsenic Trioxide results in increased expression of HMOX1 protein]] (PMID 18636201)
- pyrazolanthrone inhibits the reaction [tetrachlorobenzoquinone results in increased expression of HMOX1 protein] (PMID 27393035)
- pyrazolanthrone inhibits the reaction [tricarbonyldichlororuthenium (II) dimer results in increased expression of HMOX1 mRNA] (PMID 26385185)
- pyrazolanthrone inhibits the reaction [tricarbonyldichlororuthenium (II) dimer results in increased expression of HMOX1 protein] (PMID 26385185)
- pyrazolanthrone inhibits the reaction [Acetaminophen results in decreased expression of HNF1A mRNA] (PMID 33959992)
- pyrazolanthrone inhibits the reaction [Acetaminophen results in decreased expression of HNF1A protein] (PMID 33959992)
- pyrazolanthrone inhibits the reaction [TNF protein results in decreased expression of HNF4A mRNA] (PMID 19883121)
- pyrazolanthrone inhibits the reaction [Arsenic Trioxide results in increased phosphorylation of HSF1 protein] (PMID 15978632)
- pyrazolanthrone inhibits the reaction [honokiol results in increased expression of HSPA5 protein] (PMID 33550458)
- pyrazolanthrone inhibits the reaction [Indomethacin results in increased expression of HSPA5 protein] (PMID 17341418)
- pyrazolanthrone inhibits the reaction [Arsenic Trioxide results in increased expression of HSPA6 mRNA] (PMID 15978632)
- pyrazolanthrone inhibits the reaction [Arsenic Trioxide results in increased expression of HSPA6 protein] (PMID 15978632)
- [sodium arsenite co-treated with pyrazolanthrone] promotes the reaction [HSPA9 protein binds to TP53 protein modified form] (PMID 22706169)
- pyrazolanthrone inhibits the reaction [Ketoglutaric Acids results in increased expression of IBSP protein] (PMID 31051157)
- pyrazolanthrone inhibits the reaction [IL1A protein results in increased expression of ICAM1 mRNA] (PMID 12832416)
- pyrazolanthrone inhibits the reaction [Zinc Oxide results in increased expression of ICAM1] (PMID 22166487)
- pyrazolanthrone inhibits the reaction [[Diclofenac co-treated with IFNG protein] results in increased phosphorylation of STAT1 protein] (PMID 26609140)
- pyrazolanthrone inhibits the reaction [Eosine I Bluish results in increased expression of IFNG mRNA] (PMID 22440610)
- pyrazolanthrone inhibits the reaction [[IGF1 protein co-treated with Estradiol] results in increased phosphorylation of MAPK1 protein] (PMID 17458902)
- pyrazolanthrone inhibits the reaction [[IGF1 protein co-treated with Estradiol] results in increased phosphorylation of MAPK3 protein] (PMID 17458902)
- pyrazolanthrone inhibits the reaction [nickel sulfate results in increased secretion of IL12B protein] (PMID 19101624)
- pyrazolanthrone inhibits the reaction [[Lipopolysaccharides co-treated with Irinotecan] results in increased expression of and results in increased secretion of IL18 protein] (PMID 26431797)
- pyrazolanthrone inhibits the reaction [IL1A protein results in increased expression of IL1A mRNA] (PMID 12832416, 12832416)
- pyrazolanthrone inhibits the reaction [IL1A protein results in increased expression of IL1B mRNA] (PMID 12832416)
- pyrazolanthrone inhibits the reaction [IL1A protein results in increased expression of IL6 mRNA] (PMID 12832416)
- pyrazolanthrone inhibits the reaction [IL1A protein results in increased expression of MMP1 mRNA] (PMID 12832416)
- pyrazolanthrone inhibits the reaction [IL1A protein results in increased expression of MMP3 mRNA] (PMID 12832416)
- pyrazolanthrone inhibits the reaction [IL1A protein results in increased expression of PTGS2 mRNA] (PMID 12832416)
- pyrazolanthrone inhibits the reaction [IL1A protein results in increased expression of PTX3 mRNA] (PMID 12832416)
- pyrazolanthrone inhibits the reaction [IL1A protein results in increased expression of SERPINB2 mRNA] (PMID 12832416)
- pyrazolanthrone inhibits the reaction [IL1A protein results in increased expression of SOD2 mRNA] (PMID 12832416)
- pyrazolanthrone inhibits the reaction [IL1A protein results in increased phosphorylation of JUN protein] (PMID 12832416)
- pyrazolanthrone promotes the reaction [IL1A protein results in increased expression of JUN mRNA] (PMID 12832416)
- pyrazolanthrone promotes the reaction [IL1A protein results in increased expression of SAA1 mRNA] (PMID 12832416)
- pyrazolanthrone inhibits the reaction [Benzo(a)pyrene results in increased secretion of IL1B protein] (PMID 21447443)
- pyrazolanthrone inhibits the reaction [beta Carotene promotes the reaction [Benzo(a)pyrene results in increased secretion of IL1B protein]] (PMID 21447443)
- pyrazolanthrone inhibits the reaction [IL1B protein results in increased activity of MMP12 protein] (PMID 16359550)
- pyrazolanthrone inhibits the reaction [IL1B protein results in increased expression of and results in increased activity of JUN protein] (PMID 15677771)
- pyrazolanthrone inhibits the reaction [IL1B protein results in increased expression of IL6 protein] (PMID 22727857)
- pyrazolanthrone inhibits the reaction [IL1B protein results in increased expression of JUN mRNA] (PMID 18982426)
- pyrazolanthrone inhibits the reaction [IL1B protein results in increased expression of MMP12 mRNA] (PMID 16359550)
- pyrazolanthrone inhibits the reaction [IL1B protein results in increased expression of PAPPA mRNA] (PMID 24781252)
- pyrazolanthrone inhibits the reaction [IL1B protein results in increased expression of TGFB1 mRNA] (PMID 16365456)
- pyrazolanthrone inhibits the reaction [IL1B protein results in increased phosphorylation of MAPK1 protein] (PMID 22727857)
- pyrazolanthrone inhibits the reaction [IL1B protein results in increased phosphorylation of MAPK3 protein] (PMID 22727857)
- pyrazolanthrone inhibits the reaction [IL1B protein results in increased secretion of Dinoprostone] (PMID 22727857)
- pyrazolanthrone inhibits the reaction [IL1B protein results in increased secretion of TGFB1 protein] (PMID 16365456)
- pyrazolanthrone inhibits the reaction [lipopolysaccharide, Escherichia coli O111 B4 results in increased expression of IL1B mRNA] (PMID 21430222)
- pyrazolanthrone inhibits the reaction [[Lipopolysaccharides co-treated with Irinotecan] results in increased expression of and results in increased secretion of IL1B protein] (PMID 26431797)
- pyrazolanthrone inhibits the reaction [Tetrachlorodibenzodioxin results in increased expression of IL1B mRNA] (PMID 15019843)
- pyrazolanthrone inhibits the reaction [Tetrachlorodibenzodioxin results in increased expression of IL1B protein] (PMID 15019843)
- pyrazolanthrone inhibits the reaction [[Tetradecanoylphorbol Acetate co-treated with Calcimycin] results in increased expression of IL1B mRNA] (PMID 23535185)
- pyrazolanthrone inhibits the reaction [7-ketocholesterol results in increased expression of IL6 mRNA] (PMID 18515973)
- pyrazolanthrone inhibits the reaction [Acids results in increased expression of IL6 mRNA] (PMID 19074641)
- pyrazolanthrone inhibits the reaction [Acids results in increased secretion of IL6 protein] (PMID 19074641)
- pyrazolanthrone inhibits the reaction [Cadmium Chloride results in increased expression of and results in increased secretion of IL6 protein] (PMID 35122928)
- pyrazolanthrone inhibits the reaction [cobaltous chloride results in increased secretion of IL6 protein] (PMID 19101624)
- pyrazolanthrone inhibits the reaction [doxifluridine results in increased expression of IL6 mRNA] (PMID 35147423)
- pyrazolanthrone inhibits the reaction [Fluorouracil results in increased expression of IL6 mRNA] (PMID 35147423)
- pyrazolanthrone inhibits the reaction [Lipopolysaccharides results in increased expression of IL6 mRNA] (PMID 26862037)
- pyrazolanthrone inhibits the reaction [Lipopolysaccharides results in increased expression of IL6 protein] (PMID 26862037)
- pyrazolanthrone inhibits the reaction [nickel sulfate results in increased expression of IL6 protein] (PMID 35499276)
- pyrazolanthrone inhibits the reaction [nickel sulfate results in increased secretion of IL6 protein] (PMID 19101624)
- pyrazolanthrone inhibits the reaction [OSM protein results in increased expression of and results in increased secretion of IL6 protein] (PMID 21548952)
- pyrazolanthrone inhibits the reaction [Paraquat results in increased expression of and results in increased secretion of IL6 protein] (PMID 28474156)
- pyrazolanthrone inhibits the reaction [polyhexamethyleneguanidine results in increased expression of IL6 mRNA] (PMID 30078834)
- pyrazolanthrone inhibits the reaction [[Tetradecanoylphorbol Acetate co-treated with Calcimycin] results in increased expression of IL6 mRNA] (PMID 23535185)
- pyrazolanthrone promotes the reaction [cadmium acetate results in increased secretion of IL6 protein] (PMID 27427241)
- pyrazolanthrone inhibits the reaction [bisphenol A inhibits the reaction [INS1 protein results in increased phosphorylation of INSR protein]] (PMID 24349194)
- pyrazolanthrone inhibits the reaction [bisphenol A inhibits the reaction [INS1 protein results in increased phosphorylation of MAPK1 protein]] (PMID 24349194)
- pyrazolanthrone inhibits the reaction [bisphenol A inhibits the reaction [INS1 protein results in increased phosphorylation of MAPK3 protein]] (PMID 24349194)
- pyrazolanthrone inhibits the reaction [bisphenol A inhibits the reaction [INS1 protein results in increased uptake of Glucose]] (PMID 24349194)
- pyrazolanthrone inhibits the reaction [bisphenol A results in decreased expression of INSR protein modified form] (PMID 29793316)
- pyrazolanthrone inhibits the reaction [bisphenol A results in increased expression of IRS1 protein modified form] (PMID 29793316)
- pyrazolanthrone promotes the reaction [THPO protein results in increased expression of ITGA2B protein] (PMID 20523355)
- pyrazolanthrone promotes the reaction [arsenic disulfide analog results in increased expression of ITGAM mRNA] (PMID 18778786)
- pyrazolanthrone promotes the reaction [arsenic disulfide analog results in increased expression of ITGAM protein] (PMID 18778786)
